PDCD4: pathway-derived functional interactions
Reactome functional interaction network. Organism: Homo sapiens.

- PDCD4 is acted on by [activation] RPS6KB1.
- PDCD4 is acted on by [expression control] SPI1.
- PDCD4 is functionally linked, without direction, to [same complex] EIF4A1.